# Globin
KEGG compound C06258

Reactions
Hemoglobin <=> Globin + Heme (R03684)
Myoglobin <=> Globin + Heme (R04977)

Cross-references
PubChem: 8497
